Organism: Homo sapiens

Regulation collected from pathway and interaction resources:
AKT1 (RAC-alpha serine/threonine-protein kinase) activates [this gene product] [HPRD, InnateDB, PhosphoPoint, PhosphoSite, REACH, SIGNOR, Sparser, iPTMnet, phosphoELM; PMID 16107690, 8206977, 20101202, 26680303, 27053161]
FLI1 (Friend leukemia integration 1 transcription factor) activates [this gene product] [HINT, HPRD, Lit-BM-17, SIGNOR, SPIKE; PMID 10364157, 12556498, 12724402, 16189514]
SPI1 (Transcription factor PU.1) inhibits [this gene product] [BioGRID, HINT, HPRD, InnateDB, SIGNOR, SPIKE, Wang; PMID 12202480, 10364157, 10411939, 15676205]
PAK6 (Serine/threonine-protein kinase PAK 6) activates [this gene product] [REACH, SIGNOR, Sparser; PMID 25726523, 28007610, 33867848]
PAK5 (Serine/threonine-protein kinase PAK 5) activates [this gene product] [PhosphoSite, RLIMS-P, SIGNOR, Sparser, iPTMnet; PMID 25726523, 33867848]
CASP3 (Caspase-3) activates [this gene product] [HPRD, Wang; PMID 17167422]
CREBBP (Histone lysine acetyltransferase CREBBP) activates [this gene product] [HPRD, Wang; PMID 12496368]
DAB2IP (Disabled homolog 2-interacting protein) activates [this gene product] [SIGNOR; PMID 27858941]
[this gene product] ([this gene product]) activates [this gene product] [SPIKE; PMID 15676205]
MAPK1 (Mitogen-activated protein kinase 1) activates [this gene product] [HPRD, PhosphoPoint, SPIKE, Wang; PMID 15967790]
MAPK3 (Mitogen-activated protein kinase 3) activates [this gene product] [HPRD, PhosphoPoint, SPIKE, Wang, iPTMnet; PMID 15967790]
STAT3 (Signal transducer and activator of transcription 3) inhibits [this gene product] [HPRD, Wang; PMID 15673499]
ZNF521 (Zinc finger protein 521) inhibits [this gene product] [HPRD, Wang; PMID 19049973]
Signalling regulators without a cited paper, each inhibits [this gene product]: EDRF1, MYB [Wang]
Signalling regulators without a cited paper, each activates [this gene product]: EGFR, GAB1, GRB2, IVNS1ABP, PTPN11, SHC2 [KEGG]; EP300, IL4, TP73 [Wang]; ROCK1 [Cui2007, Wang]
Signalling regulators without a cited paper, each acts on [this gene product]: PDK1 [HPRD, PhosphoSite, phosphoELM]
[this gene product] ([this gene product]) induces transcription of [this gene product] [ENCODE-proximal, ExTRI, NTNU.Curated, SIGNOR, TFactS, TRRUST, DoRothEA confidence D; PMID 12432220, 16492768, 17628529, 18250154, 20216212, 20542454, 8502237, 8585944]
SPI1 (Transcription factor PU.1) inhibits (majority of sources) or activates [this gene product] [ExTRI, GEREDB, NTNU.Curated, RegNetwork, TRED, TRRUST, DoRothEA confidence A; PMID 10411939, 11001896, 11023493, 14559995, 20304827]
FLI1 (Friend leukemia integration 1 transcription factor) induces transcription of [this gene product] [ExTRI, NTNU.Curated, RegNetwork, TRED, TRRUST, DoRothEA confidence A; PMID 12724402, 20110178, 21205096, 8510925]
GATA2 (Endothelial transcription factor GATA-2) induces transcription of [this gene product] [ARACNe-GTEx, ENCODE-distal, GEREDB, Pavlidis2021, SIGNOR, TFactS, TRRUST, DoRothEA confidence A; PMID 12432220, 19279013, 21853041, 23071749]
BCL11A (BCL11 transcription factor A) induces transcription of [this gene product] [TRRUST, DoRothEA confidence D; PMID 20542454, 23071749]
ETS1 (Protein C-ets-1) induces transcription of [this gene product] [ExTRI, NTNU.Curated, RegNetwork, TRED, DoRothEA confidence D; PMID 16294212, 8510925]
ZNF148 (Zinc finger protein 148) induces transcription of [this gene product] [ExTRI, NTNU.Curated; PMID 18250154, 19723625]
CBFB (Core-binding factor subunit beta) induces transcription of [this gene product] [TRRUST; PMID 8683991]
CEBPE (CCAAT/enhancer-binding protein epsilon) represses transcription of [this gene product] [RegNetwork, TRED, TRRUST, DoRothEA confidence A; PMID 12202480]
DLX4 (Homeobox protein DLX-4) induces transcription of [this gene product] [ExTRI, GEREDB, NTNU.Curated; PMID 10402242]
ETS2 (Protein C-ets-2) induces transcription of [this gene product] [ExTRI, NTNU.Curated, RegNetwork, TRED, DoRothEA confidence D; PMID 8510925]
GATA3 (Trans-acting T-cell-specific transcription factor GATA-3) induces transcription of [this gene product] [GEREDB, TFactS; PMID 7829479]
HIF1A (Hypoxia-inducible factor 1-alpha) induces transcription of [this gene product] [ExTRI, NTNU.Curated, Pavlidis2021; PMID 22050843]
HMGA1 (High mobility group protein HMG-I/HMG-Y) induces transcription of [this gene product] [GEREDB, NTNU.Curated; PMID 12824305]
MECOM (Histone-lysine N-methyltransferase MECOM) induces transcription of [this gene product] [SIGNOR; PMID 15889140]
MYB (Transcriptional activator Myb) induces transcription of [this gene product] [ARACNe-GTEx, ExTRI, NTNU.Curated, RegNetwork, TRED, DoRothEA confidence D; PMID 8806693]
MYBL1 (Myb-related protein A) induces transcription of [this gene product] [ExTRI, NTNU.Curated; PMID 8806693]
MYC (Myc proto-oncogene protein) represses transcription of [this gene product] [TRRUST, DoRothEA confidence D; PMID 18838534]
MYCN (N-myc proto-oncogene protein) induces transcription of [this gene product] [NTNU.Curated; PMID 23554972]
NR2C1 (Nuclear receptor subfamily 2 group C member 1) represses transcription of [this gene product] [ExTRI, NTNU.Curated; PMID 17974920]
NR2C2 (Nuclear receptor subfamily 2 group C member 2) represses transcription of [this gene product] [ExTRI, NTNU.Curated; PMID 17974920]
POU2F1 (POU domain, class 2, transcription factor 1) induces transcription of [this gene product] [TRRUST, DoRothEA confidence D; PMID 7499351]
RB1 (Retinoblastoma-associated protein) induces transcription of [this gene product] [NTNU.Curated; PMID 14559995]
TFCP2 (Alpha-globin transcription factor CP2) induces transcription of [this gene product] [ExTRI, NTNU.Curated; PMID 16648487]
Transcription factors without a cited paper, each induces transcription of [this gene product]: JUN [TFactS]
hsa-miR-210-3p targets the mRNA of [this gene product] [miRTarBase; PMID 34109429]
Phosphorylation at Ser161 by PAK6 [REACH, SIGNOR, Sparser; PMID 25726523, 28007610, 33867848]; PAK5 [PhosphoSite, RLIMS-P, SIGNOR, Sparser; PMID 25726523, 33867848]
Phosphorylation at Ser187 by PAK6 [REACH, SIGNOR, Sparser; PMID 25726523, 28007610]; PAK5 [PhosphoSite, RLIMS-P, SIGNOR, Sparser; PMID 25726523]
Phosphorylation at Ser310 by AKT1 [HPRD, KEA, PhosphoSite, REACH, SIGNOR, Sparser, phosphoELM; PMID 16107690, 8206977, 27053161]; PDK1 [HPRD, PhosphoSite, phosphoELM]
Binding partners, no direction known: CEBPE [HPRD, InnateDB; PMID 12202480]; HEY1 [CancerCellMap, Cui2007, HPRD, SPIKE, Wang; PMID 15314183]; LMO2 [HINT, HPRD, Lit-BM-17, SPIKE; PMID 7568177, 9209374, 16189514]; MAP2K5 [Cui2007, Wang]; MDFI [HINT, IntAct; PMID 25910212, 27107012]; MED1 [DIP, HPRD; PMID 17132730, 11724781]; TRIP6 [HINT, IntAct; PMID 25910212, 33961781, 28514442]; ZBTB16 [HPRD, SPIKE; PMID 12242665, 16189514]; ZFPM2 [HPRD, Lit-BM-17, SPIKE; PMID 10438528, 16713569]

Intercellular roles and location: intracellular
NetPath pathways: Interleukin-3 (IL-3)

Target: GATA1
Identifier: P15976
Protein name: Erythroid transcription factor